ADH1A: pathway-derived functional interactions
Reactome functional interaction network. Organism: Homo sapiens.

ADH1A is functionally linked, without direction, to [same complex] ADH1B, ADH1C.